Nitrogen metabolism in Homo sapiens (Human)

Class: Nitrogen metabolism

Member: Peroxynitrite isomerase THAP4, gene THAP4, UniProt Q8WY91, EC 5.99.-.-
  peroxynitrite => nitrate [RHEA:63116] PMID:30524950
  Cofactors: heme b
  Location: Cytoplasm. Nucleus
  Evidence for the pathway: curator inference (PMID:30524950)
